Regulator: PPP2R2A
Type: protein
Organism: Homo sapiens
Identifier: P63151
Protein name: Serine/threonine-protein phosphatase 2A 55 kDa regulatory subunit B alpha isoform

Targets:
PPP2R2A up-regulates the activity of RAF1 by binding. PMID 16239230
PPP2R2A up-regulates TGFBR1 by binding. PMID 9774674
PPP2R2A down-regulates the activity of AKT (protein family) by binding. PMID 18042541
PPP2R2A down-regulates the activity of AKT1 by binding. PMID 18042541
PPP2R2A down-regulates the activity of PPP2CA by binding. PMID 19114990
PPP2R2A is a component of PP2CA_R1A_R2A (complex). PMID 23454242
PPP2R2A stabilizes WEE1 by dephosphorylation. PMID 33108758